Pathway figure: Autophagy in macrophages
Paper: Autophagy in the immune response to tuberculosis: clinical perspectives. C Ní Cheallaigh, et al. Clin Exp Immunol. 2011 Jun;164(3):291-300. PMC3087924, F1
Text mining of the figure suggests these Homo sapiens genes: STAT3, STAT6, MTOR

Caption: Modulation of autophagy in macrophages. Autophagy can be induced by mammalian target of rapamycin (mTOR) inhibitors, such as rapamycin, by drugs acting via the D-myo-inositol-1,4,5-trisphosphate (IP3) pathway, such as sodium valproate, by vitamin D (through the induction of the anti-microbial peptide cathelicidin) and by cytokines, including tumour necrosis factor (TNF)-α and interferon (IFN)-γ. Induction of autophagy by IFN-γ is dependent on immunity-related GTPase M (Irgm1/IRGM) and may act, at least partially, through the induction of TNF-α in cells infected with mycobacteria. Other cytokines, including interleukin (IL)-4, IL-13 and IL-10 inhibit autophagy through protein kinase B (Akt), signal transducer and activator of transcription (STAT)6 and STAT3 signalling pathways. In cells infected with Mycobacterium tuberculosis, induction of autophagy leads to increased acidification and maturation of mycobacteria-containing phagosomes and increased killing of intracellular bacteria. Autophagy also plays a role in antigen presentation and inhibits the processing and secretion of proinflammatory cytokines, including IL-1β and IL-18.
